MNXR111425: R07841

Reaction: all-trans-zeaxanthin (MNXM1364630) = Caloxanthin (MNXM7145)
Not balanced or not checked.
Compounds:
- all-trans-zeaxanthin (MNXM1364630; chebi:27547), C40H56O2, charge 0, SMILES CC1=C(/C=C/C(C)=C/C=C/C(C)=C/C=C/C=C(C)/C=C/C=C(C)/C=C/C2=C(C)C[C@@H](O)CC2(C)C)C(C)(C)C[C@H](O)C1
- Caloxanthin (MNXM7145; chebi:80419), C40H56O3, charge 0, SMILES CC1=C(/C=C/C(C)=C/C=C/C(C)=C/C=C/C=C(C)/C=C/C=C(C)/C=C/C2=C(C)C[C@@H](O)[C@H](O)C2(C)C)C(C)(C)C[C@H](O)C1

The same reaction in each source database:
- KEGG R07841: Zeaxanthin <=> Caloxanthin
- ModelSEED rxn07632 (R07841): Zeaxanthin = Caloxanthin
